CREB3L3 (Homo sapiens): relations recorded in PhosphoSitePlus

CREB3L3 has its phosphorylation controlled by CAMK2A [PMID 36649378].